IKBKG-IKBKB  complex

Organism: Homo sapiens

Subunits:
Inhibitor of nuclear factor kappa-B kinase subunit beta (IKBKB, UniProt O14920), EC 2.7.11.10. Acts as part of the IKK complex in the conventional pathway of NF-kappa-B activation and phosphorylates inhibitors of NF-kappa-B thus leading to the dissociation of the inhibitor/NF- kappa-B complex and ultimately the degradation of the inhibitor. Also phosphorylates NCOA3
NF-kappa-B essential modulator (IKBKG, UniProt Q9Y6K9). Regulatory subunit of the IKK core complex which phosphorylates inhibitors of NF-kappa-B thus leading to the dissociation of the inhibitor/NF-kappa-B complex and ultimately the degradation of the inhibitor. Its binding to scaffolding polyubiquitin seems to play a role in IKK activation by multiple signaling receptor pathways. However, the specific type of polyubiquitin recognized upon cell stimulation (either 'Lys-63'-linked or linear polyubiquitin) and its functional importance is reported conflictingly. Also considered to be a mediator for TAX activation of NF-kappa-B. Could be implicated in NF-kappa-B-mediated protection from cytokine toxicity. Essential for viral activation of IRF3. Involved in TLR3- and IFIH1-mediated antiviral innate response; this function requires 'Lys-27'-linked polyubiquitination.